maltitol
Mus musculus, Comparative Toxicogenomics Database, MeSH C010745

Effects on cell and tissue processes:
- [Diquat affects carbohydrate metabolic process] which results in decreased abundance of maltitol, in Kidney (PMID 36851058)
